heme a
Homo sapiens, Comparative Toxicogenomics Database, MeSH C027728

Effects on cell and tissue processes:
- [COX1 protein co-treated with COX2 protein co-treated with COX3 protein co-treated with Copper co-treated with heme a co-treated with Cholesterol] results in increased mitochondrial cytochrome c oxidase assembly (PMID 25037006)
